ACVR2A: pathway-derived functional interactions
Reactome functional interaction network. Organism: Homo sapiens.

- ACVR2A acts on [activation, same complex, shared input] SMAD1, SMAD5, SMAD9.
- ACVR2A acts on [catalysis] SMAD2, SMAD3.
- ACVR2A inhibits (-) [inhibition, same complex, shared input] ACVR1B, ACVR1C, BMP2, BMPR1A, BMPR1B, INHBB.
- ACVR2A inhibits (-) [inhibition, shared input] ACVR2B, BMPR2.
- ACVR2A is functionally linked, without direction, to [same complex, same reaction, shared input] INHA, INHBA, TGFBR3.
- ACVR2A is functionally linked, without direction, to [same complex, shared input] ACVR1, ACVRL1, ENG, GDF1, GDF2, NODAL, SMAD6, SMAD7, SMURF1, SMURF2, ZFYVE16.
- ACVR2A is functionally linked, without direction, to [same complex] CFC1, CRIPTO.
- ACVR2A is functionally linked, without direction, to [shared input] FKBP1A.
- ACVR2A is inhibited by (-) [inhibition, same complex, shared input] LEFTY1, LEFTY2.
- ACVR2A is inhibited by (-) [inhibition] CER1.